MNXR160665: Phenylalanine racemase

Reaction: D-phenylalanine (MNXM1093965) = L-phenylalanine (MNXM741664)
Not balanced or not checked.

The same reaction in each source database:
- BiGG PHER (Phenylalanine racemase): D-phenylalanine = L-Phenylalanine
